Reaction: CTP (MNXM1103718) + Deaminoneuraminate (MNXM730862) = diphosphate (MNXM11) + CMP-Deaminoneuraminate (MNXM167460)
Not balanced or not checked.
Compounds:
- CTP (MNXM1103718; chebi:37563), C9H12N3O14P3, charge -4, SMILES NC1=NC(=O)N([C@@H]2O[C@H](COP(=O)([O-])OP(=O)([O-])OP(=O)([O-])[O-])[C@@H](O)[C@H]2O)C=C1
- Deaminoneuraminate (MNXM730862; sabiorkM:29568)
- diphosphate (MNXM11; chebi:33019), HO7P2, charge -3, SMILES [H]OP(=O)([O-])OP(=O)([O-])[O-]
- CMP-Deaminoneuraminate (MNXM167460; sabiorkM:29567)

The same reaction in each source database:
- SABIO-RK: CTP + Deaminoneuraminate = Diphosphate + CMP-Deaminoneuraminate

Names: N-acylneuraminate cytidylyltransferase
EC numbers: 2.7.7.43 (N-acylneuraminate cytidylyltransferase)
Source identifiers: SABIO-RK 13880
MetaNetX MNXR132423
